# benR regulon

Organism: Corynebacterium glutamicum ATCC 13032
Source: Abasy Atlas

Activated targets (9):
- cg2635, chloromuconate cycloisomerase: weak evidence
- cg2634, hypothetical protein: weak evidence
- cg2637, benzoate 1,2-dioxygenase subunit alpha: weak evidence
- benC (cg2639), benzoate 1,2-dioxygenase ferredoxin reductase subunit: weak evidence
- benB (cg2638), benzoate dioxygenase small subunit: weak evidence
- catA1 (cg2636), catechol 1,2-dioxygenase: weak evidence
- cg2640, 1,6-dihydroxycyclohexa-2,4-diene-1-carboxylate dehydrogenase: weak evidence
- cg2642, benzoate transport protein: weak evidence
- cg2643, benzoate membrane transport protein: weak evidence

Regulator gene: cg2461
